Curated chemical-gene interactions, Comparative Toxicogenomics Database
Organism: Macaca fascicularis

The compound affects the expression of mRNA:
- ABHD2, AGT, AGTR1, AMY2A, ASGR2, ATAD2B, ATP13A3, AXL, BF, BMI1, C1S, C2, C8A, CAD, CD14, CDH1, CDO1, CFHL4, CPEB3, CYP2E1, DDC, DPAGT1, DPYSL2, DYRK1A, ECM2, ELF1, FGL1, FOXJ3, FSCN1, GHR, HGFAC, HIF1A, HP, IF, IGFALS, IQGAP2, ITIH1, KLKB1, MAF, MED13L, MIR483, MTSS1, MTUS1, NFKB1, NFYB, NR2F2, OAT, OGT, PROC, PTP4A1, PTPRK, PUM1, PURA, RPL23, SART3, SMC3, SNX1, SP3, SPP2, SRGAP2, ST3GAL6, SYNE1, TAF12, TIMP3, TRAM2, TSC22, VCAM1, ZFP36L2 (PMID 16081524)

The compound results in decreased expression of mRNA:
- APOA1, APOB, AR, BCL6, BGN, CAT, CD40, CDK2, CRY2, CSNK1D, CTNNB1, CYP1A1, DAXX, ETS2, F11, F12, F2, F7, FN1, GADD45G, GPX1, HBB, HES1, HLA-DRA, HMOX1, IGF1, IGF2, JUN, JUNB, JUND, KLKB1, MAP2K3, MAP3K12, MAP3K2, MAP3K4, MAPK3, MAPK6, MATK, MT1F, MYC, NCL, NFKBIA, NFYA, NXF1, PABPC1, PAK2, POLD1, RBL2, RECQL4, RELA, RPS6KB1, SELENOW, SMARCA2, SMC1A, TFPI, TIAL1, TNFRSF1A, TNFSF10, VEGFA, VTN (PMID 16081524)

The compound results in increased expression of mRNA:
- ACAA1, ACAT1, APEX1, ATOX1, BLOC1S1, BNIP3L, CANX, CAPNS1, CASP9, CDC123, CRADD, DNAJA1, ECHS1, EHHADH, EI24, FGF18, GPX4, HADHA, HNRNPA1, HNRNPC, HSD17B10, HSPA1B, HSPA9, HSPB1, HTATIP2, ISG15, MGMT, MNAT1, NME1, NME3, RAD51C, RAN, SHC1, SOD1, SREBF1, SSR1, TAF10, TF, TXN, UQCRFS1, VEGFC, XRCC5, YY1 (PMID 16081524)

The compound results in increased expression of protein:
- APOA1, FGB (PMID 9869165)

The compound results in increased activity of protein:
- PPARA (PMID 9869165)

The compound results in decreased expression of protein:
- SERPINE1 (PMID 9012633)

Compound: Clofibrate (MeSH D002994)
